Pathway figure: Substrate Stiffness Drives Epithelial to Mesenchymal Transition and Proliferation through the NEAT1-Wnt/Beta-Catenin Pathway in Liver Cancer
Paper: Substrate Stiffness Drives Epithelial to Mesenchymal Transition and Proliferation through the NEAT1-Wnt/β-Catenin Pathway in Liver Cancer. Xichao Xu, et al. Int J Mol Sci. 2021 Nov;22(21):12066. PMC8584463, F7
Text mining of the figure suggests these Homo sapiens genes: AXIN2, CTNNB1, TF, APC, RUNX2, VEGFA, CD44
Text mining of the figure suggests these Mus musculus genes: Axin2, Ctnnb1, Apc, Runx2, Vegfa, di, Myc, Hif1a, Cd44

Caption: The schematic diagram of the mechanism for substrate stiffness regulated NEAT1 function in HepG2 cells.
